Curated chemical-gene interactions, Comparative Toxicogenomics Database
Organism: Oryctolagus cuniculus

Effects on cell and tissue processes:
- the compound inhibits the reaction [Adenosine Triphosphate results in increased proton transmembrane transport], in Kidney (PMID 2461097)

Compound: Mersalyl (MeSH D008634)
